# NR5A1
Type: protein
Organism: Homo sapiens
Identifier: Q13285
Protein name: Steroidogenic factor 1

Curated causal relations that act on it:
- AR (Androgen receptor) up-regulates NR5A1 by binding.
  Evidence (PMID 11518799; Homo sapiens): Ar suppresses transcription of the lhbeta subunit by interacting with steroidogenic factor-1.
- CDK7 (Cyclin-dependent kinase 7) up-regulates NR5A1 by phosphorylation at Ser203 (EYPEPYAsPPQPGLP).
  Evidence (PMID 17901130; Homo sapiens): In conclusion, our results indicate that cdk7, as part of the cak complex and tfiih, phosphorylates sf1 at s203 followed by increased transcriptional activity of sf1
- CLK4 (Dual specificity protein kinase CLK4) up-regulates the activity of NR5A1 by phosphorylation at Ser203 (EYPEPYAsPPQPGLP).
  Evidence (PMID 35592512; Homo sapiens, HEK-293 cell; done): Immunoblotting analyses showed that the phosphorylation status of NR5A1 at Ser203 was attenuated by the CLK1/4 inhibitor.
- MAPK1 (Mitogen-activated protein kinase 1) up-regulates the activity of NR5A1 by phosphorylation at Ser203 (EYPEPYAsPPQPGLP).
  Evidence (PMID 10230405; Chlorocebus aethiops, COS cell): Here we show that maximal SF-1-mediated transcription and interaction with general nuclear receptor cofactors depends on phosphorylation of a single serine residue (Ser-203) located in a major activation domain (AF-1) of the protein. Moreover, phosphorylation-dependent SF-1 activation is likely mediated by the mitogen-activated protein kinase (MAPK) signaling pathway.
- TFIIH (complex: ERCC2, ERCC3, GTF2H1, GTF2H2, GTF2H3, GTF2H2C, GTF2H5, GTF2H4, CAK complex) up-regulates NR5A1 by phosphorylation at Ser203 (EYPEPYAsPPQPGLP).
  Evidence (PMID 17901130; Homo sapiens): In conclusion, our results indicate that cdk7, as part of the cak complex and tfiih, phosphorylates sf1 at s203 followed by increased transcriptional activity of sf1
- NR0B1 (Nuclear receptor subfamily 0 group B member 1) down-regulates the activity of NR5A1 by binding.
  Evidence (PMID 19237537; Homo sapiens, NCI-H295R cell): The in vivo existence of an SF-1 corepressor complex consisting of DAX-1, RNF31, and SMRT at the steroidogenic promoters of the human StAR and CYP19 genes. We demonstrate that RNF31 is necessary for the stable association of the DAX-1 corepressor complex with chromatin-bound SF-1, thereby inhibiting the recruitment of coactivators and Pol II and controlling basal transcription levels of SF-1 target genes.
- PTEN (Phosphatidylinositol 3,4,5-trisphosphate 3-phosphatase and dual-specificity protein phosphatase PTEN) down-regulates the activity of NR5A1 by dephosphorylation.
  Evidence (PMID 27838257; Homo sapiens): The fact that SF-1 and PIP3 is robustly dephosphorylated by PTEN, yet SF-1 and PIP2 is resistant to phosphorylation by p110 PI3-kinases, suggests that nuclear proteins like SF-1 can help decouple PTEN signaling in the nucleus from p110 signaling. We also showed that PTEN can dephosphorylate the SF-1 and PIP3 product of the IPMK reaction, and that PTEN inhibits SF-1 transcriptional activity.